A lipid-related gene of Mus musculus (LIPID MAPS Proteome Database).

Similarity: Contains START domain.
GO function: cholesterol binding (ISA)
GO component: mitochondrion (TAS)
Domains: START-like domain; START_lipid-bd_dom

This is Stard4, StAR-related lipid transfer (START) domain containing 4 (Mus musculus).